iEcHS_1320: Methionine Metabolism
Organism: Escherichia coli HS
14 reactions and 13 genes.

1. S-adenosylhomocysteine nucleosidase (AHCYSNS), EC 3.2.2.9
   S-Adenosyl-L-homocysteine + H2O -> Adenine + S-Ribosyl-L-homocysteine  (cytosol)
   Genes: mtnN
   Rhea 17806, 17808; KEGG R00194; MetaNetX MNXR95625

2. S-ribosylhomocysteine cleavage enzyme (RHCCE), EC 4.4.1.21
   S-Ribosyl-L-homocysteine -> 4,5-dihydroxy-2,3-pentanedione + L-Homocysteine  (cytosol)
   Genes: luxS
   Rhea 17754, 17753; KEGG R01291; MetaNetX MNXR104026

3. 4,5-dihydroxy-2,3-pentanedione cyclization (spontaneous) (DHPTDCs2)
   4,5-dihydroxy-2,3-pentanedione -> (2R,4S)-2-methyl-2,4-dihydroxydihydrofuran-3-one  (cytosol)
   Genes: none (spontaneous)
   Rhea 35157, 35158; MetaNetX MNXR97442

4. (2R,4S)-2-methyl-2,3,3,4-tetrahydroxytetrahydrofuran synthesis (spontaneous) (MTHTHFSs)
   H2O + (2R,4S)-2-methyl-2,4-dihydroxydihydrofuran-3-one -> (2R,4S)-2-methyl-2,3,3,4-tetrahydroxytetrahydrofuran  (cytosol)
   Genes: none (spontaneous)
   Rhea 35161, 35162; MetaNetX MNXR101756

5. 4,5-dihydroxy-2,3-pentanedione cyclization (spontaneous) (DHPTDCs)
   4,5-dihydroxy-2,3-pentanedione -> H2O + 4-hydroxy-5-methyl-3(2H)-furanone  (cytosol)
   Genes: none (spontaneous)
   MetaNetX MNXR97441

6. Methionine synthase (METS), EC 2.1.1.13
   5-Methyltetrahydrofolate + L-Homocysteine -> H+ + L-Methionine + 5,6,7,8-Tetrahydrofolate  (cytosol)
   Genes: metH or metE
   Rhea 11173, 11175; KEGG R00946; MetaNetX MNXR101481

7. Methionine adenosyltransferase (METAT), EC 2.5.1.6
   ATP + H2O + L-Methionine -> S-Adenosyl-L-methionine + Phosphate + Diphosphate  (cytosol)
   Genes: metK
   Rhea 21082, 21081; KEGG R00177; MetaNetX MNXR101407

8. Methionine oxidation (spontaneous) (METOX1s)
   Hydrogen peroxide + L-Methionine -> H2O + L-Methionine Sulfoxide  (cytosol)
   Genes: none (spontaneous)
   MetaNetX MNXR101479

9. L-methionine-S-oxide reductase (METSOXR1), EC 1.8.4.14, 1.8.4.13
   L-Methionine Sulfoxide + Reduced thioredoxin -> H2O + L-Methionine + Oxidized thioredoxin  (cytosol)
   Genes: (msrA and EcHS_A2739) or (msrA and trx)
   KEGG R02025; MetaNetX MNXR101484

10. Methionine oxidation 2 (spontaneous) (METOX2s)
   Hydrogen peroxide + L-Methionine -> H2O + L-methionine-R-sulfoxide  (cytosol)
   Genes: none (spontaneous)
   MetaNetX MNXR138590

11. L-methionine-R-sulfoxide reductase (METSOXR2), EC 1.8.4.14
   L-methionine-R-sulfoxide + Reduced thioredoxin -> H2O + L-Methionine + Oxidized thioredoxin  (cytosol)
   Genes: (msrB and EcHS_A2739) or (msrB and trx)
   KEGG R07608; MetaNetX MNXR138594

12. Homoserine O-succinyltransferase (HSST), EC 2.3.1.46
   L-Homoserine + Succinyl-CoA -> Coenzyme A + O-Succinyl-L-homoserine  (cytosol)
   Genes: metA
   Rhea 22010, 22011; KEGG R01777; MetaNetX MNXR100741

13. O-succinylhomoserine lyase (L-cysteine) (SHSL1), EC 2.5.1.48
   L-Cysteine + O-Succinyl-L-homoserine -> L-Cystathionine + H+ + Succinate  (cytosol)
   Genes: metB
   Rhea 20398, 20399; KEGG R03260; MetaNetX MNXR104380

14. Cystathionine b-lyase (CYSTL), EC 4.4.1.8
   L-Cystathionine + H2O -> L-Homocysteine + Ammonium + Pyruvate  (cytosol)
   Genes: malY or metC
   Rhea 13967, 13965; KEGG R01286; MetaNetX MNXR96469